SynGO synapse annotation of Daam1
GO-CAM causal activity model. Organism: Rattus norvegicus.
Rationale: Figure 1,3: Piccolo (PCLO) antibody immunoprecipitation from P4 rat brain yields Daam1. Figure 2: Daam1 is enriched in synaptosomal fractions and co-localizes with Piccolo in immmunostaining of cultured hippocampal neurons (16 DIV). Figure 8: Daam1 is required for activity dependent assembly of presynaptic F-actin in cultured hippocampal neurons (DIV15). Monitoring recruitment of EGFP-actin to presynaptic boutons in cultured hippocampal neurons after pharmacological stimulus using live cell fluorescent imaging, authors showed that shRNA knockdown of both Piccolo and Daam1 result in strongly decreased presynaptic EGFP-Actin cluster intensity.. Experimental description: Figure 1: "Piccolo antibody immunoprecipitation from P4 rat brain" antibody: Daam1/Mouse monoclonal (Abcam) selected uniprot accession was the top-hit in BLAST from mouse swissprot record (there is none for rat Daam1)
Gene products: Daam1

Annotated activities:
1. activity of Daam1 [PMID 25897839]
   part of: presynaptic actin cytoskeleton organization (occurs in hippocampal formation) [PMID 25897839]